stellariose and mediose biosynthesis

Organisms with evidence: Fagopyrum esculentum, Glycine max, Ajuga reptans, Lathyrus oleraceus
Source: MetaCyc

Identifier: PWY-6525
Synonyms: galactosyl-oligosaccharides biosynthesis
Pathway class: Oligosaccharide Biosynthesis
Expected taxonomic range: Caryophyllaceae
Expected taxonomic range: Caryophyllaceae

Reactions in order:
1. UDP-α-D-galactose + myo-inositol => H+ + galactinol + UDP (EC 2.4.1.123; 2.4.1.123-RXN)
   enzyme: UDP-galactose:myo-inositol 3-α-D-galactosyltransferase [Fagopyrum esculentum], encoded by GolS-2 (Q7XZ07); activated by Mn2+
   enzyme: galactinol synthase, gene not recorded
   enzyme: galactinol synthase [Fagopyrum esculentum], encoded by GolS-1 (Q7XZ05); activated by Mn2+
   enzyme: galactinol synthase, gene not recorded; activated by Mn2+, L-dithiothreitol
   enzyme: galactinol synthase [Glycine max], encoded by GolS
   enzyme: galactinol synthase [Ajuga reptans], encoded by GolS-1
2. galactinol + sucrose => myo-inositol + raffinose (EC 2.4.1.82; 2.4.1.82-RXN)
   enzyme: raffinose synthase [Pisum sativum], encoded by RFS (Q8VWN6); inhibited by myo-inositol (competitive), 1,5-dideoxy-1,5-imino-D-galactitol (competitive), Ni2+
   enzyme: raffinose synthase, gene not recorded; inhibited by Al3+, Zn2+, Hg2+, Ag+, Mn2+
3. raffinose + lychnose => stellariose + sucrose (EC 2.4.1.-; RXN-11491)
   enzyme: stellariose synthase, gene not recorded
4. 2 raffinose => mediose + sucrose (EC 2.4.1.-; RXN-11492)
   enzyme: mediose synthase, gene not recorded
   follows step 2
5. 2 raffinose => lychnose + sucrose (EC 2.4.1.166; RXN-11490)
   enzyme: lychnose synthase, gene not recorded
   follows step 2

Genes (4): GolS-2, GolS-1, GolS, RFS
